OxIAA-Asp-N-Glc (cpd25747) in ModelSEED biochemistry

formula C20H22N2O11, charge -2, mass 468.0; SMILES O=C([O-])C[C@H](NC(=O)CC1C(=O)N([C@@H]2O[C@H](CO)[C@@H](O)[C@H](O)[C@H]2O)c2ccccc21)C(=O)[O-]; InChIKey YEQCZLUNTZHCGP-BDDOYPOTSA-L

Synonyms: N-(beta-glucosyl)-(oxindol-3-yl)acetyl-aspartate; OxIAA-aspartate-beta-glucose; glucopyranosyl-beta-1-N-oxindole-3-acetyl-N-aspartate; glucopyranosyl-beta-1-N-oxindole-3-acetyl-N-aspartic acid; oxindole-3-acetyl-aspartate-N-beta-glucose

MetaCyc CPD-9602

Formed in:
- 2-oxindole-3-acetyl-asp + Glucosylated-Glucose-Acceptors <=> OxIAA-Asp-N-Glc + Non-Glucosylated-Glucose-Acceptors (rxn25367, EC 2.4.1.-)
- 2-oxindole-3-acetyl-asp + Glucosylated-Glucose-Acceptors <=> OxIAA-Asp-N-Glc (rxn48500)
Consumed in:
- OxIAA-Asp-N-Glc + Glucosylated-Glucose-Acceptors <=> OxIAA-Asp-N-Glc-Glc + Non-Glucosylated-Glucose-Acceptors (rxn25373, EC 2.4.1.-)
- OxIAA-Asp-N-Glc + Glucosylated-Glucose-Acceptors <=> OxIAA-Asp-N-Glc-Glc (rxn42746)